thiazole biosynthesis III (eukaryotes)

3 reactions in ModelSEED biochemistry, ordered through shared intermediates.

1. RXNQT-4300.c (rxn27029): NAD + Glycine + L-Cysteine => 3 H2O + L-Alanine + Nicotinamide + 2-carboxylate-4-methyl-5-beta-(ethyl adenosine 5-diphosphate) thiazole
2. RXNQT-4301.c (rxn27030): H2O + 2-carboxylate-4-methyl-5-beta-(ethyl adenosine 5-diphosphate) thiazole => CO2 + AMP + H+ + 4-Methyl-5--2-phosphoethyl-thiazole
3. thiazole synthase (eucaryotic) (rxn47854): NAD + Glycine + PROT-CYS <=> 3 H2O + 3 H+ + Nicotinamide + 2-carboxylate-4-methyl-5-beta-(ethyl adenosine 5-diphosphate) thiazole + Thyroglobulin-aminoacrylates. EC 2.4.2.60

Classes: Thiazole Biosynthesis; Thiamine Biosynthesis; Vitamin Biosynthesis; Cofactor, Prosthetic Group, Electron Carrier, and Vitamin Biosynthesis

Contained in: superpathway of thiamine diphosphate biosynthesis III (eukaryotes)